# Akr1b8 (Aldose reductase-related protein 2, P45377), Mus musculus

Lipid metabolism enzyme curated in SwissLipids (SLP:000001939). Curated reactions: 8.

1. 1-hexadecanoyl-2-(5-oxopentanoyl)-sn-glycero-3-phosphocholine + H(+) + NADPH => 1-hexadecanoyl-2-(5-hydroxypentanoyl)-sn-glycero-3-phosphocholine + NADP(+) (RHEA:58513)
2. 1-hexadecanoyl-2-(7-oxoheptanoyl)-sn-glycero-3-phosphocholine + H(+) + NADPH => 1-hexadecanoyl-2-(7-hydroxyheptanoyl)-sn-glycero-3-phosphocholine + NADP(+) (RHEA:58753)
3. 1-hexadecanoyl-2-(9-oxononanoyl)-sn-glycero-3-phosphocholine + H(+) + NADPH => 1-hexadecanoyl-2-(9-hydroxynonanoyl)-sn-glycero-3-phosphocholine + NADP(+) (RHEA:58593)
4. 1-hexadecanoyl-2-(5-oxopentanoyl)-sn-glycero-3-phosphoethanolamine + H(+) + NADPH => 1-hexadecanoyl-2-(5-hydroxypentanoyl)-sn-glycero-3-phosphoethanolamine + NADP(+) (RHEA:58757)
5. 1-O-(1Z-hexadecenyl)-2-(5-oxopentanoyl)-sn-glycero-3-phosphocholine + H(+) + NADPH => 1-O-(1Z-hexadecenyl)-2-(5-hydroxypentanoyl)-sn-glycero-3-phosphocholine + NADP(+) (RHEA:58769)
6. 1-O-hexadecyl-2-(5-oxopentanoyl)-sn-glycero-3-phosphocholine + H(+) + NADPH => 1-O-hexadecyl-2-(5-hydroxypentanoyl)-sn-glycero-3-phosphocholine + NADP(+) (RHEA:58773)
7. 1-hexadecanoyl-2-(5-oxopentanoyl)-sn-glycero-3-phospho-(1'-sn-glycerol) + H(+) + NADPH => 1-hexadecanoyl-2-(5-hydroxypentanoyl)-sn-glycero-3-phospho-(1'-sn-glycerol) + NADP(+) (RHEA:58761)
8. 1-hexadecanoyl-2-(5-oxopentanoyl)-sn-glycero-3-phosphate + H(+) + NADPH => 1-hexadecanoyl-2-(5-hydroxypentanoyl)-sn-glycero-3-phosphate + NADP(+) (RHEA:58765)